Type: protein
Organism: Homo sapiens

Curated causal relations that act on it:
- ATAT1 (Alpha-tubulin N-acetyltransferase 1) stabilizes [this protein] by acetylation at Lys40 (DGQMPSDkTIGGGDD).
  Evidence (PMID 29703898; in vitro): Alpha-Tubulin acetyltransferase (alphaTAT1) is the major α-tubulin lysine-40 (K40) acetyltransferase in mammals, nematodes, and protozoa, and its activity plays a conserved role in several microtubule-based processes. The tubulin subunits of microtubules are acetylated, and lysine-40 (K40) of the alpha-tubulin subunit has been identified as an important conserved site of microtubule acetylation (6–8). This modification is considered a hallmark of stable, long-lived microtubules
- Elongator complex (complex: ELP1, ELP6, ELP2, ELP5, ELP4, ELP3) up-regulates the activity of [this protein] by acetylation.
  Evidence (PMID 19185337; Homo sapiens, HEK-293 cell): Elongator Subunits Interact with the Microtubules and Are Required for Proper Acetylation of α-Tubulin. α-Tubulin Acetylation Promotes Radial Migration and Branching of Cortical Projection Neurons

Regulated entity: TUBA3D
Identifier: P0DPH8
Protein name: Tubulin alpha-3D chain